Rb1cc1: innate immunity interactions
Curated in InnateDB. Organism: Mus musculus.

- Complex of 3 interactors (physical association). coimmunoprecipitation, PMID 19258318
- Rb1cc1 interacts with Atg13 (physical association). anti tag coimmunoprecipitation, embryonic fibroblast cell line, PMID 19258318
- Rb1cc1 interacts with Esrra (physical association; Rb1cc1 dna). chromatin immunoprecipitation assay, skeletal muscle myoblast, myoblast cell line, PMID 18039682
- Rb1cc1 interacts with Tsc1 (physical association). coimmunoprecipitation, embryonic fibroblast cell line, PMID 16043512
- Rb1cc1 interacts with Ulk1 (physical association; Rb1cc1 dna). coimmunoprecipitation, fibroblast, embryonic fibroblast cell line, PMID 18443221